EC 2.1.1.202: multisite-specific tRNA:(cytosine-C(5))-methyltransferase

Class: Transferases (EC 2.-.-.-) > Transferring one-carbon groups (EC 2.1.-.-) > Methyltransferases (EC 2.1.1.-)
Reaction catalysed:
- cytidine(34) in tRNA precursor + S-adenosyl-L-methionine = 5-methylcytidine(34) in tRNA precursor + S-adenosyl-L-homocysteine + H(+)
- cytidine(40) in tRNA precursor + S-adenosyl-L-methionine = 5-methylcytidine(40) in tRNA precursor + S-adenosyl-L-homocysteine + H(+)
- cytidine(48) in tRNA + S-adenosyl-L-methionine = 5-methylcytidine(48) in tRNA + S-adenosyl-L-homocysteine + H(+)
- cytidine(49) in tRNA + S-adenosyl-L-methionine = 5-methylcytidine(49) in tRNA + S-adenosyl-L-homocysteine + H(+)
Rhea reactions: cytidine(34) in tRNA precursor + S-adenosyl-L-methionine = 5-methylcytidine(34) in tRNA precursor + S-adenosyl-L-homocysteine + H(+) (RHEA:42940); cytidine(40) in tRNA precursor + S-adenosyl-L-methionine = 5-methylcytidine(40) in tRNA precursor + S-adenosyl-L-homocysteine + H(+) (RHEA:42944); cytidine(48) in tRNA + S-adenosyl-L-methionine = 5-methylcytidine(48) in tRNA + S-adenosyl-L-homocysteine + H(+) (RHEA:42948); cytidine(49) in tRNA + S-adenosyl-L-methionine = 5-methylcytidine(49) in tRNA + S-adenosyl-L-homocysteine + H(+) (RHEA:42952)
Comments:
- The enzyme from Saccharomyces cerevisiae is responsible for complete 5-methylcytosine methylations of yeast tRNA.
- The incidence of modification depends on the cytosine position in tRNA.
- At positions 34 and 40, 5-methylcytosine is found only in two yeast tRNAs (tRNA(Leu)(CUA) and tRNA(Phe)(GAA), respectively), whereas most other elongator yeast tRNAs bear either 5-methylcytosine(48) or 5-methylcytosine(49), but never both in the same tRNA molecule.
- The formation of 5-methylcytosine(34) and 5-methylcytosine(40) is a strictly intron-dependent process, whereas the formation of 5-methylcytosine(48) and 5-methylcytosine(49) is an intron-independent process.
- Formerly EC 2.1.1.29.

Swiss-Prot proteins (1 in 1 organisms):
- Saccharomyces cerevisiae (strain ATCC 204508 / S288c) (Baker's yeast): NCL1 (P38205)
